Regulated entity: phenylalanine
Type: small molecule
Organism: Homo sapiens
Identifier: CHEBI:28044

Curated causal relations that act on it:
- PAH (Phenylalanine-4-hydroxylase) down-regulates the quantity of phenylalanine (small molecule) by chemical modification.
  Evidence (NBK536726; Homo sapiens; brain): L-phenylalanine is converted into L-tyrosine in the liver, by the enzyme phenylalanine hydroxylase (PH) in the presence of oxygen, iron, and tetrahydrobiopterin as cofactors
- Phenylalanyl-tRNA synthetase (complex: FARSB, FARSA) down-regulates the quantity of phenylalanine (small molecule) by chemical modification.
  Evidence (PMID 20223217; Homo sapiens): Here we report crystal structure of hcPheRS complexed with phenylalanine at 3.3 Å resolution. An essential feature of hcPheRS is a novel fold formed by the N-terminal part of the α subunit, whose functional role in tRNAPhe binding and complex formation was studied by truncation mutagenesis. Phenylalanine activation and formation of Phe-tRNAPhe catalyzed by modified hcPheRS have been compared with those of the wild-type enzyme. HcPheRS is a heterotetramer built of two αβ heterodimers.